DDA1 (DET1 and DDB1 associated 1)
Signalling relations curated in SPIKE. Organism: Homo sapiens.

- Interacts with: DDB1 [PMID 16964240]; AMBRA1 (IP) [PMID 20562859]; CUL4A [PMID 16949367, 16964240]; CUL4B [PMID 16949367]; COPS6 [PMID 19615732]